Organism: Homo sapiens

Regulation collected from pathway and interaction resources:
SIRT7 (NAD-dependent protein deacetylase sirtuin-7) activates [this gene product] [SIGNOR; PMID 22722849, 30653310]
ATXN7+ATXN7L3+ENY2+KAT2A+KAT2B+SGF29+SUPT20H+SUPT3H+SUPT7L+TADA1+TADA2B+TADA3+TAF10+TAF12+TAF1A+TAF2+TAF5L+TAF6L+TAF8+TAF9+TRRAP+USP22 complex inhibits [this gene product] [SIGNOR; PMID 34811519]
BAZ2B (Bromodomain adjacent to zinc finger domain protein 2B) inhibits [this gene product] [SIGNOR; PMID 31999386]
HDAC1+MORF4L1+PHF12+SIN3B complex inhibits [this gene product] [SIGNOR; PMID 21041484]
KAT2A (Histone acetyltransferase KAT2A) inhibits [this gene product] [SIGNOR; PMID 34811519]
KAT2B (Histone acetyltransferase KAT2B) inhibits [this gene product] [SIGNOR; PMID 34811519]
KDM3A (Lysine-specific demethylase 3A) activates [this gene product] [SIGNOR; PMID 16603237]
SLBP (Histone RNA hairpin-binding protein) activates [this gene product] [SIGNOR; PMID 19155325]
Acetylation at Lys10 by KAT2B [SIGNOR; PMID 34811519]; KAT2A [SIGNOR; PMID 34811519]; TAF10 [SIGNOR; PMID 34811519]; SUPT3H [SIGNOR; PMID 34811519]; ATXN7L3 [SIGNOR; PMID 34811519]; TADA2B [SIGNOR; PMID 34811519]; USP22 [SIGNOR; PMID 34811519]; SUPT7L [SIGNOR; PMID 34811519]; TAF1A [SIGNOR; PMID 34811519]; TAF8 [SIGNOR; PMID 34811519]; TAF6L [SIGNOR; PMID 34811519]; TAF5L [SIGNOR; PMID 34811519]; TADA3 [SIGNOR; PMID 34811519]; ENY2 [SIGNOR; PMID 34811519]; TRRAP [SIGNOR; PMID 34811519]; ATXN7 [SIGNOR; PMID 34811519]; TAF2 [SIGNOR; PMID 34811519]; TAF12 [SIGNOR; PMID 34811519]; TAF9 [SIGNOR; PMID 34811519]; TADA1 [SIGNOR; PMID 34811519]; SGF29 [SIGNOR; PMID 34811519]; SUPT20H [SIGNOR; PMID 34811519]
Demethylation at Lys10 by KDM3A [SIGNOR; PMID 16603237]
Acetylation at Lys15 by KAT2B [SIGNOR; PMID 34811519]; KAT2A [SIGNOR; PMID 34811519]; TAF10 [SIGNOR; PMID 34811519]; SUPT3H [SIGNOR; PMID 34811519]; ATXN7L3 [SIGNOR; PMID 34811519]; TADA2B [SIGNOR; PMID 34811519]; USP22 [SIGNOR; PMID 34811519]; SUPT7L [SIGNOR; PMID 34811519]; TAF1A [SIGNOR; PMID 34811519]; TAF8 [SIGNOR; PMID 34811519]; TAF6L [SIGNOR; PMID 34811519]; TAF5L [SIGNOR; PMID 34811519]; TADA3 [SIGNOR; PMID 34811519]; ENY2 [SIGNOR; PMID 34811519]; TRRAP [SIGNOR; PMID 34811519]; ATXN7 [SIGNOR; PMID 34811519]; TAF2 [SIGNOR; PMID 34811519]; TAF12 [SIGNOR; PMID 34811519]; TAF9 [SIGNOR; PMID 34811519]; TADA1 [SIGNOR; PMID 34811519]; SGF29 [SIGNOR; PMID 34811519]; SUPT20H [SIGNOR; PMID 34811519]
Deacetylation at Lys19 by SIRT7 [SIGNOR; PMID 22722849]
Deacetylation at Lys37 by SIRT7 [SIGNOR; PMID 30653310]
Binding partners, no direction known: NASP [HuRI, IntAct; PMID 25416956, 32296183]

Intercellular roles and location: intracellular

Target: H3-5
Identifier: Q6NXT2
Protein name: Histone H3.3C